Pathway figure: Exploration of the Molecular Mechanism of Danzhi Xiaoyao Powder in Endometrial Cancer through Network Pharmacology
Paper: Exploration of the Molecular Mechanism of Danzhi Xiaoyao Powder in Endometrial Cancer through Network Pharmacology. Lanyu Li, et al. Evid Based Complement Alternat Med. 2022;2022:8330926. PMC9239783, F5

Caption: The map of endometrial cancer (a), apoptosis (b), EGFR tyrosine kinase inhibitor resistance (c), and proteoglycans in cancer (d) signaling pathway. The red boxes represent key targets.
